Organism: Homo sapiens

Subunits:
Probable ATP-dependent RNA helicase DDX20 (DDX20, UniProt Q9UHI6), EC 3.6.4.13. The SMN complex plays an essential role in spliceosomal snRNP assembly in the cytoplasm and is required for pre-mRNA splicing in the nucleus. It may also play a role in the metabolism of snoRNPs.
Gem-associated protein 4 (GEMIN4, UniProt P57678). The SMN complex plays a catalyst role in the assembly of small nuclear ribonucleoproteins (snRNPs), the building blocks of the spliceosome. Thereby, plays an important role in the splicing of cellular pre-mRNAs. Most spliceosomal snRNPs contain a common set of Sm proteins SNRPB, SNRPD1, SNRPD2, SNRPD3, SNRPE, SNRPF and SNRPG that assemble in a heptameric protein ring on the Sm site of the small nuclear RNA to form the core snRNP. In the cytosol, the Sm proteins SNRPD1, SNRPD2, SNRPE, SNRPF and SNRPG are trapped in an inactive 6S pICln-Sm complex by the chaperone CLNS1A that controls the assembly of the core snRNP. Dissociation by the SMN complex of CLNS1A from the trapped Sm proteins and their transfer to an SMN-Sm complex triggers the assembly of core snRNPs and their transport to the nucleus.
Gem-associated protein 5 (GEMIN5, UniProt Q8TEQ6). The SMN complex plays a catalyst role in the assembly of small nuclear ribonucleoproteins (snRNPs), the building blocks of the spliceosome. Thereby, plays an important role in the splicing of cellular pre-mRNAs. Most spliceosomal snRNPs contain a common set of Sm proteins SNRPB, SNRPD1, SNRPD2, SNRPD3, SNRPE, SNRPF and SNRPG that assemble in a heptameric protein ring on the Sm site of the small nuclear RNA to form the core snRNP. In the cytosol, the Sm proteins SNRPD1, SNRPD2, SNRPE, SNRPF and SNRPG are trapped in an inactive 6S pICln-Sm complex by the chaperone CLNS1A that controls the assembly of the core snRNP. Dissociation by the SMN complex of CLNS1A from the trapped Sm proteins and their transfer to an SMN-Sm complex triggers the assembly of core snRNPs and their transport to the nucleus. GEMIN5 acts as the snRNA-binding protein of the SMN complex.
Gem-associated protein 2 (GEMIN2, UniProt O14893). The SMN complex plays a catalyst role in the assembly of small nuclear ribonucleoproteins (snRNPs), the building blocks of the spliceosome. Thereby, plays an important role in the splicing of cellular pre-mRNAs. Most spliceosomal snRNPs contain a common set of Sm proteins SNRPB, SNRPD1, SNRPD2, SNRPD3, SNRPE, SNRPF and SNRPG that assemble in a heptameric protein ring on the Sm site of the small nuclear RNA to form the core snRNP. In the cytosol, the Sm proteins SNRPD1, SNRPD2, SNRPE, SNRPF and SNRPG are trapped in an inactive 6S pICln-Sm complex by the chaperone CLNS1A that controls the assembly of the core snRNP. Dissociation by the SMN complex of CLNS1A from the trapped Sm proteins and their transfer to an SMN-Sm complex triggers the assembly of core snRNPs and their transport to the nucleus.
Survival motor neuron protein (SMN1, UniProt Q16637). The SMN complex plays a catalyst role in the assembly of small nuclear ribonucleoproteins (snRNPs), the building blocks of the spliceosome. Thereby, plays an important role in the splicing of cellular pre-mRNAs. Most spliceosomal snRNPs contain a common set of Sm proteins SNRPB, SNRPD1, SNRPD2, SNRPD3, SNRPE, SNRPF and SNRPG that assemble in a heptameric protein ring on the Sm site of the small nuclear RNA to form the core snRNP. In the cytosol, the Sm proteins SNRPD1, SNRPD2, SNRPE, SNRPF and SNRPG are trapped in an inactive 6S pICln-Sm complex by the chaperone CLNS1A that controls the assembly of the core snRNP. Dissociation by the SMN complex of CLNS1A from the trapped Sm proteins and their transfer to an SMN-Sm complex triggers the assembly of core snRNPs and their transport to the nucleus. Ensures the correct splicing of U12 intron-containing genes that may be important for normal motor and proprioceptive neurons development. May also play a role in the metabolism of small nucleolar ribonucleoprotein (snoRNPs).

Enzyme or complex: SMN complex (GEMIN5,2,3,4, SMN)